Reaction: D-Fructose 6-phosphate + Triphosphate <-> Diphosphate + D-Fructose 1,6-bisphosphate (SABIO-RK)

Dictyoglomus thermophilum: diphosphate---fructose-6-phosphate 1-phosphotransferase (EC 2.7.1.90), pfp (Q9KH71). Source: Purification and properties of the pyrophosphate-dependent phosphofructokinase from Dictyoglomus thermophilum Rt46 B.1 (PMID 10356999).
  D-Fructose 6-phosphate + Triphosphate => D-Fructose 1,6-bisphosphate + Diphosphate; cofactor Mg2+; pH 6, 50 °C; concentration(Mg2+) 0.0035 M, concentration(D-Fructose 6-phosphate) 0.005 M, Vmax 4.767e-05 katal g^-1, Km(Triphosphate) 0.00022 M
Spirochaeta thermophila: diphosphate---fructose-6-phosphate 1-phosphotransferase (EC 2.7.1.90).
  D-Fructose 6-phosphate + Triphosphate => D-Fructose 1,6-bisphosphate + Diphosphate; rate law Michaelis-Menten; pH 6, 50 °C; concentration(Triphosphate) 0 to 0.001 M, Km(Triphosphate) 0.00017 M, concentration(Mg2+) 0.0035 M, concentration(D-Fructose 6-phosphate) 0.005 M, Vmax 0.005833 katal g^-1
Thermotoga maritima: diphosphate---fructose-6-phosphate 1-phosphotransferase (EC 2.7.1.90). Source: Thermotoga maritima phosphofructokinases: expression and characterization of two unique enzymes (PMID 11133978).
  D-Fructose 6-phosphate + Triphosphate => D-Fructose 1,6-bisphosphate + Diphosphate; recombinant; pH 5.8, 50 °C; concentration(D-Fructose 6-phosphate) 0.003 M, Km(D-Fructose 6-phosphate) 1e-05 M, Vmax 0.00415 katal g^-1, concentration(Triphosphate) 0.001 M, Vmax/Km(D-Fructose 6-phosphate) 416.7 katal M^-1 g^-1